Pathway: molybdopterin biosynthesis
Organism: Streptomyces griseus subsp. griseus (strain JCM 4626 / CBS 651.72 / NBRC 13350 / KCC S-0626 / ISP 5235)

Class: Cofactor biosynthesis

Member: Cyclic pyranopterin monophosphate synthase, gene moaC (SGR_4298), UniProt B1VTN7, EC 4.6.1.17
  (8S)-3',8-cyclo-7,8-dihydroguanosine 5'-triphosphate = cyclic pyranopterin phosphate + diphosphate [RHEA:49580]
  Function: Catalyzes the conversion of (8S)-3',8-cyclo-7,8-dihydroguanosine 5'-triphosphate to cyclic pyranopterin monophosphate (cPMP).
  Evidence for the pathway: by sequence model
